Ortholog: plipastatin/fengycin lipopeptide synthetase A
KEGG ortholog K15664
Symbol: ppsA, fenC

Pathways
Nonribosomal peptide structures (map01054)

Functional classification
KEGG Orthology (KO) > Brite Hierarchies > Protein families: metabolism > Polyketide biosynthesis proteins
Polyketide biosynthesis proteins > Nonribosomal peptide synthetase (NRPS) > Linear NRPS > Fengycin family lipopeptide synthetase

Genes in model organisms
Bacillus subtilis subsp. subtilis 168: ppsA

References
Tapi A et al. New approach for the detection of non-ribosomal peptide synthetase genes in Bacillus strains by polymerase chain reaction. Appl Microbiol Biotechnol 85:1521-31 (2010) doi:10.1007/s00253-009-2176-4
Tsuge K et al. The genes degQ, pps, and lpa-8 (sfp) are responsible for conversion of Bacillus subtilis 168 to plipastatin production. Antimicrob Agents Chemother 43:2183-92 (1999) doi:10.1128/AAC.43.9.2183
Wu CY et al. Nonribosomal synthesis of fengycin on an enzyme complex formed by fengycin synthetases. J Biol Chem 282:5608-16 (2007) doi:10.1074/jbc.M609726200
